MNXR164069: aromatic aldoxime N-monooxygenase

Reaction: glutathione + (E)-4-hydroxyphenylacetaldehyde oxime + a reduced flavin + O2 = an oxidized flavin + (Z)-1-(glutathion-S-yl)-N-hydroxy-2-(4-hydroxyphenyl)ethan-1-imine + 2 H2O
Not balanced or not checked.
Compounds:
- glutathione (MNXM490899; chebi:57925), C10H16N3O6S, charge -1, SMILES [NH3+][C@@H](CCC(=O)N[C@@H](CS)C(=O)NCC(=O)[O-])C(=O)[O-]
- (E)-4-hydroxyphenylacetaldehyde oxime (MNXM725973; chebi:15666), C8H9NO2, charge 0, SMILES O/N=C/CC1=CC=C(O)C=C1
- a reduced flavin (MNXM728238; chebi:62787), C12H11N4O2*, charge 0, SMILES [*]N1C2=CC(C)=C(C)C=C2NC2=C1NC(=O)NC2=O
- O2 (MNXM735438; chebi:15379), O2, charge 0, SMILES O=O
- an oxidized flavin (MNXM729100; chebi:60531), C12H8N4O2*, charge -1, SMILES [*]N1C2=CC(C)=C(C)C=C2N=C2C(=O)[N-]C(=O)N=C21
- (Z)-1-(glutathion-S-yl)-N-hydroxy-2-(4-hydroxyphenyl)ethan-1-imine (MNXM818488; metacycM:CPD-20051), C18H23N4O8S, charge -1, SMILES [NH3+][C@@H](CCC(=O)N[C@@H](CS/C(CC1=CC=C(O)C=C1)=N\O)C(=O)NCC(=O)[O-])C(=O)[O-]
- H2O (WATER; mnx:WATER), H2O, charge 0, SMILES [H]O[H]
EC numbers: 1.14.14.45 (aromatic aldoxime N-monooxygenase)

The same reaction in each source database:
- MetaCyc RXN-18758: (E)-(4-hydroxyphenyl)acetaldehyde oxime + dioxygen + a reduced [NADPH-hemoprotein reductase] + glutathione => (Z)-1-(glutathion-S-yl)-N-hydroxy-2-(4-hydroxyphenyl)ethan-1-imine + an oxidized [NADPH-hemoprotein reductase] + 2 H2O
